Organism: Rhodopseudomonas palustris (strain TIE-1)

Sub-pathway: L-methionine from L-homocysteine (MetE route)
Step 1 of 1: 5-methyltetrahydropteroyltriglutamate--homocysteine methyltransferase, gene metE (Rpal_2650), UniProt B3QGC4, EC 2.1.1.14
  5-methyltetrahydropteroyltri-L-glutamate + L-homocysteine = tetrahydropteroyltri-L-glutamate + L-methionine [RHEA:21196]
  Cofactors: Zn(2+)
  Function: Catalyzes the transfer of a methyl group from 5-methyltetrahydrofolate to homocysteine resulting in methionine formation.
  Evidence for the pathway: by sequence model

Pathway: L-methionine biosynthesis via de novo pathway (amino-acid biosynthesis) in Rhodopseudomonas palustris (strain TIE-1).
